Notch1 (notch 1)
Mus musculus, PhosphoSitePlus regulatory sites

Protein type: Membrane protein, integral; Motility/polarity/chemotaxis; Oncoprotein; Receptor, misc.; Transcription factor
UniProt: Q01705

Modified sites with a known effect (23):
- K1764 acetylation: LWFPEGFkVSEASKK | function: protein stabilization; ubiquitination | PMID 21499261
- K1770 acetylation: FKVSEASkKKRREPL | function: protein stabilization; ubiquitination | PMID 21499261
- K1771 acetylation: KVSEASKkKRREPLG | function: protein stabilization; ubiquitination | PMID 21499261
- K1772 acetylation: VSEASKKkRREPLGE | function: protein stabilization; ubiquitination | PMID 21499261
- K1785 acetylation: GEDSVGLkPLKNASD | function: protein stabilization; ubiquitination | PMID 21499261
- S1791 phosphorylation: LKPLKNAsDGALMDD | function: intracellular localization | process: cell differentiation, inhibited; transcription, induced | note: localized from cell surface to endosomes in the inactivated Notch 1 state, and from endosomes to the nucleus in the Notch 1 activated state;  increased production of NICD | PMID 24662486
- K1935 acetylation: YSRSDAAkRLLEASA | domain Ank_2 | function: protein stabilization; ubiquitination | PMID 21499261
- K2050 acetylation: NKDMQNNkEETPLFL | domain Ank_2 | function: protein stabilization; ubiquitination | PMID 21499261
- K2068 acetylation: EGSYETAkVLLDHFA | domain Ank_2 | function: protein stabilization; ubiquitination | PMID 21499261
- T2122 phosphorylation: HGTALGGtPTLSPTL | function: protein degradation; ubiquitination | process: cell differentiation, inhibited | PMID 29140246
- K2146 acetylation: LKSATQGkKARKPST | function: protein stabilization; ubiquitination | PMID 21499261
- K2147 acetylation: KSATQGKkARKPSTK | function: protein stabilization; ubiquitination | PMID 21499261
- K2150 acetylation: TQGKKARkPSTKGLA | function: protein stabilization; ubiquitination | PMID 21499261
- S2152 phosphorylation: GKKARKPsTKGLACG | function: intracellular localization | process: cell motility, induced; cell growth, induced | note: nuclear localization | PMID 27281612
- K2154 acetylation: KARKPSTkGLACGSK | function: protein stabilization; ubiquitination | PMID 21499261
- K2161 acetylation: KGLACGSkEAKDLKA | function: protein stabilization; ubiquitination | PMID 21499261
- K2164 acetylation: ACGSKEAkDLKARRK | function: protein stabilization; ubiquitination | PMID 21499261
- R2253 dimethylation: AALAGGSrLAFEPPP | function: activity, induced; protein degradation; ubiquitination | process: transcription, induced | PMID 25805888
- R2262 dimethylation: AFEPPPPrLSHLPVA | function: activity, induced; protein degradation; ubiquitination | process: transcription, induced | PMID 25805888
- R2303 dimethylation: GQCEWLPrLQNGMVP | function: activity, induced; protein degradation; ubiquitination | process: transcription, induced | PMID 25805888
- R2317 dimethylation: PSQYNPLrPGVTPGT | function: activity, induced; protein degradation; ubiquitination | process: transcription, induced | PMID 25805888
- R2361 dimethylation: YQGLPNTrLATQPHL | function: activity, induced; protein degradation; ubiquitination | process: transcription, induced | PMID 25805888
- T2487 phosphorylation: VPEHPFLtPSPESPD | function: protein degradation; molecular association, regulation; ubiquitination | protein binding: FBXW7 (induced) | PMID 17646409
